Organism: Pseudomonas aeruginosa PAO1
Location: Cytoplasmic
General function: regulation of transcription, DNA-templated
Specific function: DNA binding

Protein: hypothetical protein (PA3322)